MIR3975 (Homo sapiens): relations recorded in Comparative Toxicogenomics Database

MIR3975 is affected by Lactic Acid [PMID 30851411].